MNXR166686: reaction in the MetaNetX namespace

Reaction: 7,7',9,9'-tetra-cis-lycopene (MNXM1094326) + a quinol (MNXM56807) = 7,9,9'-tri-cis-neurosporene (MNXM1370533) + a quinone (MNXM740099)
Mass and charge balanced.
Compounds:
- 7,7',9,9'-tetra-cis-lycopene (MNXM1094326; chebi:62466), C40H56, charge 0, SMILES CC(C)=CCC/C(C)=C/C=C\C(C)=C/C=C/C(C)=C/C=C/C=C(C)/C=C/C=C(C)\C=C/C=C(\C)CCC=C(C)C
- a quinol (MNXM56807; chebi:24646), C6H2O2*4, charge 0, SMILES [*]C1=C([*])C(O)=C([*])C([*])=C1O
- 7,9,9'-tri-cis-neurosporene (MNXM1370533; chebi:62463), C40H58, charge 0, SMILES CC(C)=CCC/C(C)=C/C=C\C(C)=C/C=C/C(C)=C/C=C/C=C(C)/C=C/C=C(/C)CC/C=C(\C)CCC=C(C)C
- a quinone (MNXM740099; chebi:132124), C6O2*4, charge 0, SMILES [*]C1=C([*])C(=O)C([*])=C([*])C1=O

The same reaction in each source database:
- Rhea 30963: 7,9,9'-tri-cis-neurosporene + a quinone = 7,7',9,9'-tetra-cis-lycopene + a quinol
